Organism: Leptothrix cholodnii (strain ATCC 51168 / LMG 8142 / SP-6) (Leptothrix discophora (strain SP-6))

Sub-pathway: 5-amino-1-(5-phospho-D-ribosyl)imidazole-4-carboxamide from 5-amino-1-(5-phospho-D-ribosyl)imidazole-4-carboxylate
Step 1 of 2: Phosphoribosylaminoimidazole-succinocarboxamide synthase, gene purC (Lcho_0362), UniProt B1XWZ1, EC 6.3.2.6
  5-amino-1-(5-phospho-D-ribosyl)imidazole-4-carboxylate + L-aspartate + ATP = (2S)-2-[5-amino-1-(5-phospho-beta-D-ribosyl)imidazole-4-carboxamido]succinate + ADP + phosphate + 2 H(+) [RHEA:22628]
  Evidence for the pathway: by sequence model

Sub-pathway: N(2)-formyl-N(1)-(5-phospho-D-ribosyl)glycinamide from N(1)-(5-phospho-D-ribosyl)glycinamide (formate route)
Step 1 of 1: Formate-dependent phosphoribosylglycinamide formyltransferase, gene purT (Lcho_0122), UniProt B1Y650, EC 6.3.1.21
  N(1)-(5-phospho-beta-D-ribosyl)glycinamide + formate + ATP => N(2)-formyl-N(1)-(5-phospho-beta-D-ribosyl)glycinamide + ADP + phosphate + H(+) [RHEA:24829]
  Function: Involved in the de novo purine biosynthesis. Catalyzes the transfer of formate to 5-phospho-ribosyl-glycinamide (GAR), producing 5-phospho-ribosyl-N-formylglycinamide (FGAR). Formate is provided by PurU via hydrolysis of 10-formyl-tetrahydrofolate.
  Evidence for the pathway: by sequence model

Pathway: IMP biosynthesis via de novo pathway (purine metabolism) in Leptothrix cholodnii (strain ATCC 51168 / LMG 8142 / SP-6) (Leptothrix discophora (strain SP-6)).
